Pathway figure: F igure  9.—
Paper: The Molecular Chaperone Sse1 and the Growth Control Protein Kinase Sch9 Collaborate to Regulate Protein Kinase A Activity in Saccharomyces cerevisiae. Amy Trott, et al. Genetics. 2005 Jul;170(3):1009-1021. PMC1451167, F9

Caption: Model of interactions among Sse1, Sch9, and the PKA pathway. Adenylate cyclase (Cyr1) regulates PKA activity via the regulatory subunit Bcy1 through production of cAMP. The three catalytic subunits of PKA both positively and negatively regulate downstream targets by phosphorylation. The Sch9 kinase likely contributes additively to regulation of shared targets. Sch9 may also negatively regulate PKA pathway function by an unknown mechanism, as shown by the dashed line. In addition, Sse1 may act as a negative regulator of PKA catalytic activity in a Bcy1-independent manner. Simultaneous loss of Sse1 and Sch9 could therefore lead to hyperactivation of one or more Tpk subunits, while loss of Sse1 alone would result in only moderate PKA activation.
